Curated chemical-gene interactions, Comparative Toxicogenomics Database
Organism: Homo sapiens

Interactions in context:
- [geraniol results in decreased activity of FADS1 protein] which results in decreased metabolism of the compound (PMID 16462894)

Effects on cell and tissue processes:
- [Diclofenac affects unsaturated fatty acid biosynthetic process] which results in increased abundance of the compound, in HEK293 Cells (PMID 32220568)
- thymoquinone inhibits the reaction [[Diclofenac affects unsaturated fatty acid biosynthetic process] which results in increased abundance of the compound], in HEK293 Cells (PMID 32220568)
- [Tunicamycin affects unsaturated fatty acid biosynthetic process] which results in decreased abundance of the compound, in Hepatocytes, Cell Line (PMID 29027487)

Compound: 8,11,14-Eicosatrienoic Acid (MeSH D015126)
